LMO4 (LIM domain only 4)
Homo sapiens, TRRUST v2

Content: regulatory links found by sentence-based text mining and checked by hand

Repressed targets (2):
- BRCA1 (BRCA1 DNA repair associated): PMID 11751867, 12925972
- DLG4 (discs large MAGUK scaffold protein 4): PMID 18424056

Targets reported both ways (1):
- BMP7 (bone morphogenetic protein 7): PMID 17452977

Targets, direction not stated (2):
- ESR1 (estrogen receptor 1): PMID 16288053
- MTA1 (metastasis associated 1): PMID 16288053
